conserved hypothetical protein (PA0095); also called vgr

Organism: Pseudomonas aeruginosa PAO1
Location: Cytoplasmic
General function: protein secretion by the type VI secretion system

Gene Ontology:
Component: type VI protein secretion system complex
Process: protein secretion by the type VI secretion system